Pathway figure: Role of dietary flavonoids in the regulation of the Nrf2/ARE pathway in normal cells
Paper: Regulation of Nrf2/ARE Pathway by Dietary Flavonoids: A Friend or Foe for Cancer Management?. Tharindu L. Suraweera, et al. Antioxidants (Basel). 2020 Oct;9(10):973. PMC7600646, F1
Text mining of the figure suggests these Homo sapiens genes: CUL3, KEAP1, CAT
Text mining of the figure suggests these Mus musculus genes: Cul3, Keap1, Cat, 106821731
